MNXR185613: reaction in the MetaNetX namespace

Reaction: menaquinone-4 (MNXM1371049) + Reduced flavin (MNXM728242) + O2 (MNXM735438) = omega-hydroxymenaquinone-4 (MNXM147247) + Flavin (MNXM729101) + H2O (WATER)
Not balanced or not checked.
Compounds:
- menaquinone-4 (MNXM1371049; chebi:78277), C31H40O2, charge 0, SMILES CC(C)=CCC/C(C)=C/CC/C(C)=C/CC/C(C)=C/CC1=C(C)C(=O)C2=C(C=CC=C2)C1=O
- Reduced flavin (MNXM728242; seedM:cpd21035), C12H11N4O2*, charge 0, SMILES [*]N1C2=CC(C)=C(C)C=C2NC2C(=O)NC(=O)N=C21
- O2 (MNXM735438; chebi:15379), O2, charge 0, SMILES O=O
- omega-hydroxymenaquinone-4 (MNXM147247; chebi:78278), C31H40O3, charge 0, SMILES CC1=C(C/C=C(\C)CC/C=C(\C)CC/C=C(\C)CC/C=C(\C)CO)C(=O)C2=C(C=CC=C2)C1=O
- Flavin (MNXM729101; seedM:cpd11630), C12H9N4O2*, charge 0, SMILES [*]N1C2=CC(C)=C(C)C=C2N=C2C(=O)NC(=O)N=C21
- H2O (WATER; mnx:WATER), H2O, charge 0, SMILES [H]O[H]

The same reaction in each source database:
- ModelSEED rxn44238: O2 + Reduced flavin + MK-4 = H2O + H+ + Flavin + omega-hydroxymenaquinone-4
